Canonical Wnt pathway
Roles of transcriptional factor 7 in production of inflammatory factors for lung diseases. Yichun Zhu, et al. J Transl Med. 2015;13:273. PMC4543455, Fig. 5

The canonical Wnt pathway. a Wnt is naturally inhibited by inhibitors such as SFRP and WIF. Without a Wnt signal, the β-catenin is captured by APC and Axin, then CK1 and GSK3 phosphorilate β-catenin, leading to proteasomal degradation. Without β-catenin binding, the TCF/LEF family proteins bind with Groucho family proteins, and function as a transcription inhibitor. b When Wnt signaling activated, Wnt binds to specific Frizzled-LRP complexes on the cell surface and initiate the canonical Wnt pathway. The activated receptor complex phosphorylates Dvl. Then Dvl inhibits CK1 and GSK-3, resulting in the accumulation of non-phosphorylated β-catenin in cytoplasm, which cannot be ubiquitinylated for degradation. β-catenin then translocates into the nucleus, and binds with TCF/LEF, causes transcriptional activation of target genes. β-cat β-catenin, LRP low-density lipoprotein receptor-related protein, CK1 casein kinase 1α, GSK-3 glycogen synthase kinase-3β, Dvl disheveled, APC adenomatous polyposis coli, SFRP secreted Frizzledrelated protein, WIF Wnt inhibitory factor, TCF T cell factor, LEF lymphoid enhancer-binding factor.

Text mining of the figure suggests these Homo sapiens genes: APC, CAT, PCK1, TUB, CCND1, PPARD
